Tentative mechanistic model for MERS-CoV-induced protective innate immune responses in alpaca respiratory tracts
Type I and III IFNs produced by the nasal epithelia and dimmed inflammation are features of alpacas resolving MERS-CoV infection. Nigeer Te, et al. PLoS Pathog. 2021 May;17(5):e1009229. PMC8195365, F8

(A) Upon MERS-CoV infection of nasal epithelial cells, PRRs and IRFs are engaged to induce IFNs and ISGs exerting their effects in an autocrine or paracrine manner. Upregulation of IL10 combined with the action of type III IFNs will result in a dimmed synthesis of proinflammatory cytokines under NF-κB control. Induced chemokines lead to focal, mild infiltration of leukocytes. The paracrine effect of IFNs is evidenced in the nasal submucosa where ISGs are upregulated without endogenous induction of IFNs. IL10 and type III IFNs will act on the NF-κB pathway preventing production of IL8 and IL1β mRNAs depriving the NLRP3 inflammasome of its substrate. Slight increased levels of IRF5 mRNAs will indicate the presence of few M1 macrophages in the submucosa. Blue, red and white arrows indicate upregulation, downregulation and unaltered gene transcription respectively. (B) Concomitant to decreased viral loads, transcription of ISGs is lowered in trachea and lungs where IFNs are not induced. Infiltration of mainly mononuclear leukocytes occurs in the lungs as a result of chemokine synthesis in the absence of IRF5 induction but upregulation of IL15. Thus, reduced number of M1 macrophages and activation of NK cells will contribute to a controlled inflammation and clearance of the virus. PI, Pro-inflammatory cytokines; NI, not induced.

Text mining of the figure suggests these Homo sapiens genes: IL10, CCL2, CCL3, IL6, NLRP3, IL1B, CXCL10, ISG15, MX1, OAS1, IRF5, IRF7, STAT1, IRF3, IL15
